PDE6H: pathway-derived functional interactions
Reactome functional interaction network. Organism: Homo sapiens.

PDE6H acts on [activation] CNGA3, CNGB3.
PDE6H is acted on by [activation] GNB5, RGS9, RGS9BP.
PDE6H is functionally linked, without direction, to [same complex, same reaction, shared input] PDE6C.
PDE6H is functionally linked, without direction, to [same complex, shared input] GNAT2.